# Mimiviridae bifunctional dihydrofolate reductase-thymidylate synthase
KEGG ortholog K27426

Functional classification
- KEGG Orthology (KO) > Not Included in Pathway or Brite > Unclassified: genetic information processing > Viral proteins
